EC 5.2.1.8: peptidylprolyl isomerase (BRENDA) (part 2 of 14)

Protein (continued):
- isoform Mip, FK506-binding protein; Legionella pneumophila [Debroy 2006]
- isoform PPIL1; Homo sapiens [Obama 2006]
- isoform Pin1; Homo sapiens [Kim 2008a, Bailey 2008, Braun 2008]
- isoform Pin1, recombinant enzyme; Homo sapiens [Yi 2005]
- isoform PpiD; Escherichia coli [Stymest 2008]
- isoform SlyD; Escherichia coli [Zhang 2007]
- isoform cyclophilin A; Homo sapiens [Xu 2008]
- isoform cyclophilin B; Homo sapiens [Stumpf 2008]
- isoform cyclophilin Cyp-18; Homo sapiens [Demange 2002]
- isoform cyclophorin A; Homo sapiens [Wu 2003]
- isoforms FkpA, PpiA, PpiD, SurA; Escherichia coli [Justice 2005]
- isoforms Ypa1, Ypa2; isoform Ypa1; Saccharomyces cerevisiae [Jordens 2005]
- male C57BJ/6J mice; Mus musculus [Kuboki 2009]
- recombinant protein, expressed in Escherichia coli; Homo sapiens [Wang 2005]
- recombinant wild-type enzyme and a His-tagged version; Oryctolagus cuniculus [Jordens 2005]
- strains C5 and SL1344, genes surA and fkpA. SurA can functionally compensate for the absence of FkpA, but when SurA is missing, or especially when both SurA and FkpA are missing, the ability of cells to survive or recover from prolonged periods of C-starvation is significantly impaired; Salmonella enterica subsp. enterica serovar Typhimurium [Kenyon 2010]
- study on enzyme activity in drought tolerant and drought susceptible cultivars. In drought tolerant cultivars, significant water stress increases leaf enzyme activity, whereas in drought-susceptible cultivar enzyme activity decreases in response to drought; Sorghum bicolor [Sharma 2006]
- wild type and and isoform Pin1-/- mice; Mus musculus [Fanghaenel 2006]
- wild-type and mutant enzymes W121A, H54Q, R55A, F60A, Q111A, F133A, and H126Q; Homo sapiens [Zydowsky 1992b]
- A5K8X6; Plasmodium vivax [Alag 2013]
- B2LU30 (gene PPIB); Bombyx mori [Xia 2009]
- B2ZWT4, B2ZWT5 (B2ZWT4: isoform cyclophilin A; B2ZWT5: isoform cyclophilin B); Haemaphysalis longicornis [Boldbaatar 2008]
- BP3561 (P40415) (Par27 belongs to parvulin family); Bordetella pertussis [Hodak 2008]
- Cgl0830 (P42458); Corynebacterium glutamicum, Corynebacterium glutamicum ATCC 13032 [Kallscheuer 2015]
- CWC27 (Q6UX04); Homo sapiens [Ulrich 2014]
- cyn-6 (P52014) (the organism expressed 18 cyclophilin isoforms, eight of which are conserved single domain forms, comprising two closely related secreted or type B forms, CYP-5 and CYP-6); Caenorhabditis elegans [Picken 2002]
- cyp-16 (Q7KFC0); Caenorhabditis elegans [Ma 2002]
- cyp-16 (Q8IA80); Onchocerca volvulus [Ma 2002]
- Cyp1 (Q40672), Cyp2 (Q40673) (Cyp1 (Q40672): mRNA); Oryza sativa [Buchholz 1994]
- cyp1 (Q8VX73) (isoform RcCyp1); Ricinus communis [Gottschalk 2008]
- CYP18-3 (P34790), CYP20-3 (P34791) (CYP18-3 (P34790): ROC1, cytosolic enzyme; two genes encoding CypP: ROC1 and ROC4; CYP20-3 (P34791): ROC4, chloroplastic enzyme; two genes encoding CypP: ROC1 and ROC4); Arabidopsis thaliana [Lippuner 1994]
- CYP19-3 (Q38867); Arabidopsis thaliana [Kaur 2015]
- CYP20-3 (P34791) (cyclophilin CYP20-3); Arabidopsis thaliana [Laxa 2007]
- dod (P54353); Drosophila melanogaster [Kang 2015]
- EF_2898 (Q82ZZ9), EF_1534 (Q834U8), prsA (Q837Y9) (EF_2898 (Q82ZZ9): gene ef2898; EF_1534 (Q834U8): gene ef1534; prsA (Q837Y9): gene ef0685); Enterococcus faecalis [Reffuveille 2012]
- Fkbp10 (Q61576); Mus musculus [Chen 2017]
- FKBP13 (Q9SCY2) (FKBP13); Arabidopsis thaliana [Ingelsson 2009]
- FKBP14 (Q9NWM8) (gene FKBP14 encodes enzyme FKBP22); Homo sapiens [Boudko 2014]
- fkbp1a (O42123) (FKBP12); Rattus norvegicus [Shim 2009]
- FKBP1A (P62942) (isoform FKBP12); Homo sapiens [Babine 1996]
- Fkbp1a (Q62658) (FKBP12); Xenopus laevis [Shim 2009]
- FKBP3 (Q00688); Homo sapiens [Jiang 2018]
- FKBP65 (Q9FJL3) (gene ROF2); Arabidopsis thaliana [Bissoli 2012]
- FKBP8 (Q14318) (isoform FKBP38); Homo sapiens [Barth 2007]
- fklB (P0A9L3); Escherichia coli [Polley 2015, Polley 2016]
- fkpA (P45523); Escherichia coli [Saul 2004, Hu 2006]
- G0RY38; Thermochaetoides thermophila, Thermochaetoides thermophila DSM 1495 [Ulrich 2014]
- HNR49_001704 (Q9P9H4); Halobacterium salinarum, Halobacterium salinarum DSM 669 [Iida 2000]
- LOC123131889 (Q93W25); Triticum aestivum [Kaur 2016]
- MIMI_L605 (Q5UP71); Acanthamoeba polyphaga Mimivirus [Thai 2008]
- O49886; Lupinus luteus [Nuc 2008]
- O52980 (DSM2095); Methanothermococcus thermolithotrophicus DSM 2095 [Furutani 1998]
- O52980 (O52980: DSM2095); Methanothermococcus thermolithotrophicus [Furutani 1998]
- P82536; Spinacia oleracea [Edvardsson 2003]
- Par45 (B8XP93); Trypanosoma cruzi [Erben 2010]
- Pin1 (B0BNL2); Rattus norvegicus [Galas 2006]
- PIN1 (Q13526); Homo sapiens [Bayer 2003, Terada 2001, Siegrist 2007, Mercedes-Camacho 2013, Hidaka 2018, Ettelaie 2018, Jalouli 2014, Han 2016]
- PIN1 (Q13526) (isoform Pin1); Homo sapiens [Dourlen 2007, Yu 2006, Esnault 2006, Behrsin 2007, Rudrabhatla 2008]
- Pin1 (Q2I5R9) (isoform PIN1, parvulin-type, present in both dividing and non-dividing forms); Trypanosoma cruzi [Erben 2007]
- Pin1 (Q9QUR7); Mus musculus [Shimizu 2016, Shimizu 2017, Han 2016]
- Pin1 (Q9QUR7) (immature female mice, isoform Pin1); Mus musculus [Shimizu 2006]
- pinA (Q55EZ0); Dictyostelium discoideum [Haokip 2017]
- plp (Q9ZCX6) (GenBank); Rickettsia prowazekii [Emelyanov 2004]
- PPI (Q4KNC9); Gossypium hirsutum, Gossypium hirsutum ZM3 [Wang 2014]
- PPIA (P62937); Homo sapiens [Gamble 1996]
- PPIA (P62937) (cyclophilin A); Homo sapiens [Agarwal 2004]
- ppiA (P9WHW3) (soluble expression in Escherichia coli); Mycobacterium tuberculosis, Mycobacterium tuberculosis H37Rv [Henriksson 2004]
- PPIA (Q9TTC6) (isoform cyclophilin A); Oryctolagus cuniculus [Peng 2008]
- ppiC (P0A9L5) (isoform Par10); Escherichia coli [Kuehlewein 2004]
- PPIH (O43447), PPIB (P23284), PPIF (P30405), PPIC (P45877), PPIA (P62937), PPID (Q08752), PPIG (Q13427), CWC27 (Q6UX04), PPIE (Q9UNP9); Homo sapiens [Davis 2010]
- PPIL1 (Q9Y3C6) (isoform PPIL1); Homo sapiens [Xu 2006]
- PPIL3 (Q9H2H8) (PPIL3 (Q9H2H8): isoform cyclophilin J); Homo sapiens [Hu 2005]
- PPWD1 (Q96BP3) (peptidylprolyl isomerase containing WD40 repeat); Homo sapiens [Davis 2008]
- prsA (Q2FFQ5), SAUSA300_0857 (Q2FIC1); Staphylococcus aureus, Staphylococcus aureus USA300 [Wiemels 2017]
- Q26548 (cyclophilin A); Schistosoma mansoni [Gourlay 2007]
- Q4G338; Haemonchus contortus [Valle 2005]
- TTHA0346 (Q5SLE7); Thermus thermophilus, Thermus thermophilus DSM 579 [Quistgaard 2016]

Reaction and mechanism:
- peptidylproline (omega=180) = peptidylproline (omega=0) (covalent mechanism which involves an approximately tetravalent carbon of the prolyl imidic bond for the transition state of reaction); Sus scrofa [Fischer 1989a]
- peptidylproline (omega=180) = peptidylproline (omega=0) (mechanism that involves distortion of bound substrate with a twisted, 90° , peptidyl-propyl amide bond); Homo sapiens [Liu 1990b]
- peptidylproline (omega=180) = peptidylproline (omega=0) (simple twisted amide transition state catalytic mechanism, modeling, overview. The serine carbonyl does not rehybridize from sp2 to sp3 in the rate-determining step, ruling out a nucleophilic addition mechanism); Homo sapiens [Mercedes-Camacho 2013]
- peptidylproline (omega=180) = peptidylproline (omega=0) (the refolding mechanism is similar in the presence and absence of the enzyme); Escherichia coli [Davis 1989]

Natural substrates and products:
- Arabidopsis thaliana PIN1-type parvulin 1, Pin1At, controls floral transition by accelerating cis/trans isomerization of the phosphorylated Ser/Thr-Pro motifs in two MADS-domain transcription factors, SOC1 and AGL24; Arabidopsis thaliana [Wang 2010]
- AtFKBP13 and AtCYP20-2 possess peptidyl-prolyl cis/trans isomerase activity and might be involved in protein folding catalysis; Arabidopsis thaliana [Ingelsson 2009]
- FKBP12 and FKBP52 catalyze cis/trans isomerization of regions of TRPC1 implicated in controlling channel opening, molecular mechanism of FKBP52 in TRPC1 channel opening, overview; Xenopus laevis, Rattus norvegicus [Shim 2009]
- Fpr4 mediates cis-trans conversion of proline residues within histone tails, Pro16 and Pro30 of histone H3 are the major proline targets of Fpr4, with little activity against Pro38, mechanistic importance of substrate residues C-terminal to the peptidylprolyl bond; Saccharomyces cerevisiae [Monneau 2013]
- Par14 behaves as a component of the preribosomal ribonucleoprotein, pre-rRNP, complexes in vivo interacting via its residues 36-41, proteomics analysis of the Par14-associated pre-rRNP complexes, overview; Mus musculus, Homo sapiens [Fujiyama-Nakamura 2009]
- Pin1 enhances Plk1-mediated phosphorylation of the centrosome protein Cep55, overview; Homo sapiens [van der Horst 2009]
- Pin1 interacts with NF-kappaB via its WW domain; Homo sapiens [Fan 2009]
- Pin1 interacts with human T-cell leukemia virus type 1 Tax, phosphorylated at Ser258, and modulates its activation of NF-kappaB. Pin1 contributes to Tax signaling through NF-kappaB, and it cooperates with Tax to enhance cellular proliferation; Homo sapiens [Peloponese 2009]
- Pin1 is a peptidyl prolyl cis-trans isomerase that isomerizes phospho-serine/threonine-proline motifs of its target proteins from cis to trans, it functions in concert with proline directed kinases, such as cyclin-dependent protein kinases, extracellular signal-regulated kinases, and c-Jun N-terminal kinase, that produce the phosphorylated substrates of the isomerase, and with protein phosphatases, such as protein phosphatase 1A and 2B, in a wide range of cellular processes including cell division, DNA damage response, and gene transcription, and in susceptibilty to cancer and neurogenerative diseases, regulation, overview; Homo sapiens, Rattus norvegicus [Rudrabhatla 2010]
- Pin1 is a peptidyl-prolyl isomerase (PPIase), that catalyzes the cis-trans isomerization of pSer/pThr-Pro substrates in vivo and in vitro; Homo sapiens [Mercedes-Camacho 2013]
- class3 cyclophilins are involved in cellular responses to stress caused by changes in redox environment or by upregulation of cellular activity; Caenorhabditis elegans [Dornan 1999]
- cold-shock-inducible peptidyl-prolyl cis-trans isomerase with activities to trap and refold denatured proteins.The enzyme might be important at growth temperatures lower than the optimum in Thermococcus sp. KS-1; Thermococcus sp., Thermococcus sp. KS-1 [Ideno 2001]
- cyclophilin A and Ess1 function in parallel pathways and act on common targets by a mechanism that requires prolyl isomerization. One of these targets is the Sin3-Rdp3 histone deacetylase complex. Cyclophilin A increases and Ess1 decreases disruption of gene silencing by this complex. Ess1 and cyclophilin A modulate the activity of the Sin3-Rdp3 complex, and excess histone deacetylation causes mitotic arrest in ess1 mutants; Saccharomyces cerevisiae [Arevalo-Rodriguez 2000]
- cyclophilin A mediates the polymerization and matrix assembly of hensin, a multifunctional, multi-domain protein implicated in the regulation of epithelial differentiation; Oryctolagus cuniculus [Peng 2008]
- cyclophilin A performs an essential function in HIV-1 replication, possibly helping to disassemble the capsid core upon infection; Homo sapiens [Gamble 1996]
- enzyme inhibits the phosphatase activity of calcineurin independently of FK506 binding. Enzyme also inhibits thermal aggregation of two model substrates indicating chaperone proterties; Plasmodium falciparum [Monaghan 2005]
- enzyme is required for cell cycle progression; Homo sapiens [Zhang 2002]

References:
[Fischer 1989a] Fischer, G.; Berger, E.; Bang, H. Kinetic beta-deuterium isotope effects suggest a covalent mechanism for the protein folding enzyme peptidylprolyl cis/trans-isomerase (1989), FEBS Lett., 250, 267-270.
[Davis 1989] Davis, J.M.; Boswell, B.A.; Bächinger, H.P. Thermal stability and folding of type IV procollagen and effect of peptidyl-prolyl cis-trans-isomerase on the folding of the triple helix (1989), J. Biol. Chem., 264, 8956-8962.
[Furutani 1998] Furutani, M.; Iida, T.; Yamano, S.; Kamino, K.; Maruyama, T. Biochemical and genetic characterization of an FK506-sensitive peptidyl prolyl cis-trans isomerase from a thermophilic archaeon, Methanococcus thermolithotrophicus (1998), J. Bacteriol., 180, 388-394.
[Liu 1990b] Liu, J.; Albers, M.W.; Chen, C.M.; Schreiber, S.L.; Walsh, C.T. Cloning, expression, and purification of human cyclophilin in Escherichia coli and assessment of the catalytic role of cysteines by site-directed mutagenesis (1990), Proc. Natl. Acad. Sci. USA, 87, 2304-2308.
[Gamble 1996] Gamble, T.R.; Vajdos, F.F.; Yoo, S.; Worthylake, D.K.; Houseweart, M.; Sundquist, W.I.; Hill, C.P. Crystal structure of human cyclophilin A bound to the amino-terminal domain of HIV-1 capsid (1996), Cell, 87, 1285-1294.
[Zydowsky 1992b] Zydowsky, L.D.; Etzkorn, F.A.; Chang, H.Y.; Ferguson, S.B.; Stolz, L.A.; Ho, S.I.; Walsh, C.T. Active site mutants of human cyclophilin A separate peptidyl-prolyl isomerase activity from cyclosporin A binding and calcineurin inhibition (1992), Protein Sci., 1, 1092-1099.
[Ideno 2001] Ideno, A.; Yoshida, T.; Iida, T.; Furutani, M.; Maruyama, T. FK506-binding protein of the hyperthermophilic archaeum, Thermococcus sp. KS-1, a cold-shock-inducible peptidyl-prolyl cis-trans isomerase with activities to trap and refold denatured proteins (2001), Biochem. J., 357, 465-471.
[Zhang 2002] Zhang, Y.; Fuessel, S.; Reimer, U.; Schutkowski, M.; Fischer, G. Substrate-based design of reversible Pin1 inhibitors (2002), Biochemistry, 41, 11868-11877.
[Arevalo-Rodriguez 2000] Arevalo-Rodriguez, M.; Cardenas, M.E.; Wu, X.; Hanes, S.D.; Heitman, J. Cyclophilin A and Ess1 interact with and regulate silencing by the Sin3-Rpd3 histone deacetylase (2000), EMBO J., 19, 3739-3749.
[Edvardsson 2003] Edvardsson, A.; Eshaghi, S.; Vener, A.V.; Andersson, B. The major peptidyl-prolyl isomerase activity in thylakoid lumen of plant chloroplasts belongs to a novel cyclophilin TLP20 (2003), FEBS Lett., 542, 137-141.
[Lippuner 1994] Lippuner, V.; Chou, I.T.; Scott, S.V.; Ettinger, W.F.; Theg, S.M.; Gasser, C.S. Cloning and characterization of chloroplast and cytosolic forms of cyclophilin from Arabidopsis thaliana (1994), J. Biol. Chem., 269, 7863-7868.
[Dornan 1999] Dornan, J.; Page, A.P.; Taylor, P.; Wu, S.Y.; Winter, A.D.; Husi, H.; Walkinshaw, M.D. Biochemical and structural characterization of a divergent loop cyclophilin from Caenorhabditis elegans (1999), J. Biol. Chem., 274, 34877-34883.
[Ma 2002] Ma, D.; Nelson, L.S.; LeCoz, K.; Poole, C.; Carlow, C.K.S. A novel cyclophilin from parasitic and free-living nematodes with a unique substrate- and drug-binding domain (2002), J. Biol. Chem., 277, 14925-14932.
[Bayer 2003] Bayer, E.; Goettsch, S.; Mueller, J.W.; Griewel, B.; Guiberman, E.; Mayr, L.M.; Bayer, P. Structural analysis of the mitotic regulator hPin1 in solution. insights into domain architecture and substrate binding (2003), J. Biol. Chem., 278, 26183-26193.
[Terada 2001] Terada, T.; Shirouzu, M.; Fukumori, Y.; Fujimori, F.; Ito, Y.; Kigawa, T.; Yokoyama, S.; Uchida, T. Solution structure of the human parvulin-like peptidyl prolyl cis/trans isomerase, hPar14 (2001), J. Mol. Biol., 305, 917-926.
[Picken 2002] Picken, N.C.; Eschenlauer, S.; Taylor, P.; Page, A.P.; Walkinshaw, M.D. Structural and biological characterisation of the gut-associated cyclophilin B isoforms from Caenorhabditis elegans (2002), J. Mol. Biol., 322, 15-25.
[Saul 2004] Saul, F.A.; Arie, J.P.; Vulliez-le Normand, B.; Kahn, R.; Betton, J.M.; Bentley, G.A. Structural and functional studies of FkpA from Escherichia coli, a cis/trans peptidyl-prolyl isomerase with chaperone activity (2004), J. Mol. Biol., 335, 595-608.
[Buchholz 1994] Buchholz, W.G.; Harris-Haller, L.; deRose, R.T.; Hall, T.C. Cyclophilins are encoded by a small gene family in rice (1994), Plant Mol. Biol., 25, 837-843.
[Hu 2005] Hu, H.; Huang, C.Q.; Liu, H.L.; Han, Y.; Yu, L.; Bi, R.C. Crystallization and preliminary x-ray crystallographic studies of human cyclophilin J (2005), Acta Crystallogr. Sect. F, F61, 216-218.
[Wang 2005] Wang, T.; Yun, C.H.; Gu, S.Y.; Chang, W.R.; Liang, D.C. 1.88 A crystal structure of the C domain of hCyP33: a novel domain of peptidyl-prolyl cis-trans isomerase (2005), Biochem. Biophys. Res. Commun., 333, 845-849.
[Agarwal 2004] Agarwal, P.K.; Geist, A.; Gorin, A. Protein dynamics and enzymatic catalysis: investigating the peptidyl-prolyl cis-trans isomerization activity of cyclophilin A (2004), Biochemistry, 43, 10605-10618.
[Henriksson 2004] Henriksson, L.M.; Johansson, P.; Unge, T.; Mowbray, S.L. X-ray structure of peptidyl-prolyl cis-trans isomerase A from Mycobacterium tuberculosis (2004), Eur. J. Biochem., 271, 4107-4113.
[Emelyanov 2004] Emelyanov, V.V.; Loukianov, E.V. A 29.5 kDa heat-modifiable major outer membrane protein of Rickettsia prowazekii, putative virulence factor, is a peptidyl-prolyl cis/trans isomerase (2004), IUBMB Life, 56, 215-219.
[Justice 2005] Justice, S.S.; Hunstad, D.A.; Harper, J.R.; Duguay, A.R.; Pinkner, J.S.; Bann, J.; Frieden, C.; Silhavy, T.J.; Hultgren, S.J. Periplasmic peptidyl prolyl cis-trans isomerases are not essential for viability, but SurA is required for pilus biogenesis in Escherichia coli (2005), J. Bacteriol., 187, 7680-7686.
[Jordens 2005] Jordens, J.; Janssens, V.; Longin, S.; Stevens, I.; Martens, E.; Bultynck, G.; Engelborghs, Y.; Lescrinier, E.; Waelkens, E.; Goris, J.; Van Hoof, C. The PP2A phosphatase activator (PTPA) is a novel peptidyl-prolyl cis/trans isomerase (2005), J. Biol. Chem., 281, 6349-6357.
[Monaghan 2005] Monaghan, P.; Bell, A. A Plasmodium falciparum FK506-binding protein (FKBP) with peptidyl-prolyl cis-trans isomerase and chaperone activities (2005), Mol. Biochem. Parasitol., 139, 185-195.
[Yi 2005] Yi, P.; Wu, R.C.; Sandquist, J.; Wong, J.; Tsai, S.Y.; Tsai, M.J.; Means, A.R.; O'Malley, B.W. Peptidyl-prolyl isomerase 1 (Pin1) serves as a coactivator of steroid receptor by regulating the activity of phosphorylated steroid receptor coactivator 3 (SRC-3/AIB1) (2005), Mol. Cell. Biol., 25, 9687-9699.
[Valle 2005] Valle, C.; Troiani, A.R.; Lazzaretti, P.; Bouvier, J.; Cioli, D.; Klinkert, M.Q. Molecular and biochemical characterization of a protein cyclophilin from the nematode Haemonchus contortus(P) (2005), Parasitol. Res., 96, 199-205.
[Kuehlewein 2004] Kuehlewein, A.; Voll, G.; Alvarez, B.H.; Kessler, H.; Fischer, G.; Rahfeld, J.U.; Gemmecker, G. Solution structure of Escherichia coli Par10: The prototypic member of the Parvulin family of peptidyl-prolyl cis/trans isomerases (2004), Protein Sci., 13, 2378-2387.
[Laxa 2007] Laxa, M.; Koenig, J.; Dietz, K.J.; Kandlbinder, A. Role of the cysteine residues in Arabidopsis thaliana cyclophilin CYP20-3 in peptidyl-prolyl cis-trans isomerase and redox-related functions (2007), Biochem. J., 401, 287-297.
[Hu 2006] Hu, K.; Galius, V.; Pervushin, K. Structural plasticity of peptidyl-prolyl isomerase sFkpA is a key to its chaperone function as revealed by solution NMR (2006), Biochemistry, 45, 11983-11991.
[Dourlen 2007] Dourlen, P.; Ando, K.; Hamdane, M.; Begard, S.; Buee, L.; Galas, M.C. The peptidyl prolyl cis/trans isomerase Pin1 downregulates the inhibitor of apoptosis protein Survivin (2007), Biochim. Biophys. Acta, 1773, 1428-1437.
[Babine 1996] Babine, R.E.; Bleckman, T.M.; Littlefield, E.S.; Parge, H.E.; Pelletier, L.A.K.; Lewis, C.T.; French, J.V.; Imbacuan, M.; Katoh, S.; Tatlock, J.H.; Showalter, R.E.; Villafranca, J.E. Design, synthesis and X-ray crystallographic studies of [7.3.1] and [8.3.1] macrocyclic FKBP-12 ligands (1996), Bioorg. Med. Chem. Lett., 6, 385-390.
[Obama 2006] Obama, K.; Kato, T.; Hasegawa, S.; Satoh, S.; Nakamura, Y.; Furukawa, Y. Overexpression of peptidyl-prolyl isomerase-like 1 is associated with the growth of colon cancer cells (2006), Clin. Cancer Res., 12, 70-76.
[Fanghaenel 2006] Fanghaenel, J.; Akiyama, H.; Uchida, C.; Uchida, T. Comparative analysis of enzyme activities and mRNA levels of peptidyl prolyl cis/trans isomerases in various organs of wild type and Pin1-/- mice (2006), FEBS Lett., 580, 3237-3245.
[Siegrist 2007] Siegrist, R.; Zurcher, M.; Baumgartner, C.; Seiler, P.; Diederich, F.; Daum, S.; Fischer, G.; Klein, C.; Dangl, M.; Schwaiger, M. A novel synthesis of highly substituted perhydropyrrolizines, perhydroindolizines, and pyrrolidines: inhibition of the peptidyl-prolyl cis/trans isomerase (PPIase) Pin1 (2007), Helv. Chim. Acta, 90, 217-259.
[Debroy 2006] Debroy, S.; Aragon, V.; Kurtz, S.; Cianciotto, N.P. Legionella pneumophila Mip, a surface-exposed peptidylproline cis-trans-isomerase, promotes the presence of phospholipase C-like activity in culture supernatants (2006), Infect. Immun., 74, 5152-5160.
[Zhang 2007] Zhang, J.W.; Leach, M.R.; Zamble, D.B. The peptidyl-prolyl isomerase activity of SlyD is not required for maturation of Escherichia coli hydrogenase (2007), J. Bacteriol., 189, 7942-7944.
[Xu 2006] Xu, C.; Zhang, J.; Huang, X.; Sun, J.; Xu, Y.; Tang, Y.; Wu, J.; Shi, Y.; Huang, Q.; Zhang, Q. Solution structure of human peptidyl prolyl isomerase-like protein 1 and insights into its interaction with SKIP (2006), J. Biol. Chem., 281, 15900-15908.
[Yu 2006] Yu, L.; Mohamed, A.J.; Vargas, L.; Bergloef, A.; Finn, G.; Lu, K.P.; Smith, C.I. Regulation of Bruton tyrosine kinase by the peptidylprolyl isomerase Pin1 (2006), J. Biol. Chem., 281, 18201-18207.
[Galas 2006] Galas, M.C.; Dourlen, P.; Begard, S.; Ando, K.; Blum, D.; Hamdane, M.; Buee, L. The peptidylprolyl cis/trans-isomerase Pin1 modulates stress-induced dephosphorylation of Tau in neurons. Implication in a pathological mechanism related to Alzheimer disease (2006), J. Biol. Chem., 281, 19296-19304.
[Gourlay 2007] Gourlay, L.J.; Angelucci, F.; Baiocco, P.; Boumis, G.; Brunori, M.; Bellelli, A.; Miele, A.E. The three-dimensional structure of two redox states of cyclophilin A from Schistosoma mansoni. Evidence for redox regulation of peptidyl-prolyl cis-trans isomerase activity (2007), J. Biol. Chem., 282, 24851-24857.
[Esnault 2006] Esnault, S.; Shen, Z.J.; Whitesel, E.; Malter, J.S. The peptidyl-prolyl isomerase Pin1 regulates granulocyte-macrophage colony-stimulating factor mRNA stability in T lymphocytes (2006), J. Immunol., 177, 6999-7006.
[Demange 2002] Demange, L.; Moutiez, M.; Dugave, C. Synthesis and evaluation of Glypsi(PO2R-N)Pro-containing pseudopeptides as novel inhibitors of the human cyclophilin hCyp-18 (2002), J. Med. Chem., 45, 3928-3933.
[Wu 2003] Wu, Y-Q.; Belyakov, S.; choi, c.; Limburg, D.; thomas, b.E.; Vaal, m.; Wei, L.; Wilkinson, D.E.; Holmes, A.; Fuller, M.; McCormick, J.; Conolly, M.; Moeller, T.; Steiner, J.; Hamilton, G.S. Synthesis and biological evaluation of non-peptidic cyclophilin ligands (2003), J. Med. Chem., 46, 1112-1115.
[Behrsin 2007] Behrsin, C.D.; Bailey, M.L.; Bateman, K.S.; Hamilton, K.S.; Wahl, L.M.; Brandl, C.J.; Shilton, B.H.; Litchfield, D.W. Functionally important residues in the peptidyl-prolyl isomerase Pin1 revealed by unigenic evolution (2007), J. Mol. Biol., 365, 1143-1162.
[Shimizu 2006] Shimizu, T.; Akiyama, H.; Abe, Y.; Sasada, H.; Sato, E.; Miyamoto, A.; Uchida, T. Expression of Pin1, a peptidyl-prolyl isomerase, in the ovaries of eCG/hCG-treated immature female mice (2006), J. Reprod. Dev., 52, 287-291.
[Erben 2007] Erben, E.D.; Daum, S.; Tellez-Inon, M.T. The Trypanosoma cruzi PIN1 gene encodes a parvulin peptidyl-prolyl cis/trans isomerase able to replace the essential ESS1 in Saccharomyces cerevisiae (2007), Mol. Biochem. Parasitol., 153, 186-193.
[Barth 2007] Barth, S.; Nesper, J.; Hasgall, P.A.; Wirthner, R.; Nytko, K.J.; Edlich, F.; Katschinski, D.M.; Stiehl, D.P.; Wenger, R.H.; Camenisch, G. The peptidyl prolyl cis/trans isomerase FKBP38 determines hypoxia-inducible transcription factor prolyl-4-hydroxylase PHD2 protein stability (2007), Mol. Cell. Biol., 27, 3758-3768.
[Sharma 2006] Sharma, A.D.; Singh, P. Peptidyl prolyl cis-trans isomerase activity: a potential marker for water stress tolerance in sorghum (Sorghum bicolor) (2006), Physiol. Mol. Biol. Plants, 12, 91-94.
[Kim 2008a] Kim, M.R.; Choi, H.S.; Heo, T.H.; Hwang, S.W.; Kang, K.W. Induction of vascular endothelial growth factor by peptidyl-prolyl isomerase Pin1 in breast cancer cells (2008), Biochem. Biophys. Res. Commun., 369, 547-553.
[Bailey 2008] Bailey, M.L.; Shilton, B.H.; Brandl, C.J.; Litchfield, D.W. The dual histidine motif in the active site of Pin1 has a structural rather than catalytic role (2008), Biochemistry, 47, 11481-11489.
[Xu 2008] Xu, L.R.; Yan, X.; Luo, M.; Guan, Y.X.; Yao, S.J. Preparation, characterization and refolding in vitro of a recombinant human cyclophilin A mutant: effect of a single Pro/Ser substitution on cyclophilin A structure and properties (2008), Biotechnol. Prog., 24, 302-310.
[Davis 2008] Davis, T.L.; Walker, J.R.; Ouyang, H.; MacKenzie, F.; Butler-Cole, C.; Newman, E.M.; Eisenmesser, E.Z.; Dhe-Paganon, S. The crystal structure of human WD40 repeat-containing peptidylprolyl isomerase (PPWD1) (2008), FEBS J., 275, 2283-2295.
[Stymest 2008] Stymest, K.H.; Klappa, P. The periplasmic peptidyl prolyl cis-trans isomerases PpiD and SurA have partially overlapping substrate specificities (2008), FEBS J., 275, 3470-3479.
[Stumpf 2008] Stumpf, T.; Zhang, Q.; Hirnet, D.; Lewandrowski, U.; Sickmann, A.; Wissenbach, U.; Doerr, J.; Lohr, C.; Deitmer, J.W.; Fecher-Trost, C. The human TRPV6 channel protein is associated with cyclophilin B in human placenta (2008), J. Biol. Chem., 283, 18086-18098.
[Rudrabhatla 2008] Rudrabhatla, P.; Zheng, Y.L.; Amin, N.D.; Kesavapany, S.; Albers, W.; Pant, H.C. Pin1-dependent prolyl isomerization modulates the stress-induced phosphorylation of high molecular weight neurofilament protein (2008), J. Biol. Chem., 283, 26737-26747.
[Peng 2008] Peng, H.; Vijayakumar, S.; Schiene-Fischer, C.; Li, H.; Purkerson, J.M.; Malesevic, M.; Liebscher, J.; Al-Awqati, Q.; Schwartz, G.J. Secreted cyclophilin A, a peptidyl prolyl cis/trans isomerase, mediates matrix assembly of hensin, a protein implicated in epithelial differentiation (2008), J. Biol. Chem., 284, 6465-6475.
[Hodak 2008] Hodak, H.; Wohlkoenig, A.; Smet-Nocca, C.; Drobecq, H.; Wieruszeski, J.M.; Senechal, M.; Landrieu, I.; Locht, C.; Jamin, M.; Jacob-Dubuisson, F. The peptidyl-prolyl isomerase and chaperone Par27 of Bordetella pertussis as the prototype for a new group of parvulins (2008), J. Mol. Biol., 376, 414-426.
[Thai 2008] Thai, V.; Renesto, P.; Fowler, C.A.; Brown, D.J.; Davis, T.; Gu, W.; Pollock, D.D.; Kern, D.; Raoult, D.; Eisenmesser, E.Z. Structural, biochemical, and in vivo characterization of the first virally encoded cyclophilin from the Mimivirus (2008), J. Mol. Biol., 378, 71-86.
[Braun 2008] Braun, M.; Hessamian-Alinejad, A.; de Lacroix, B.F.; Alvarez, B.H.; Fischer, G. Novel spiroannulated 3-benzofuranones. Synthesis and inhibition of the human peptidyl prolyl cis/trans isomerase Pin1 (2008), Molecules, 13, 995-1003.
[Gottschalk 2008] Gottschalk, M.; Dolgener, E.; Xoconostle-Cazares, B.; Lucas, W.J.; Komor, E.; Schobert, C. Ricinus communis cyclophilin: functional characterisation of a sieve tube protein involved in protein folding (2008), Planta, 228, 687-700.
[Boldbaatar 2008] Boldbaatar, D.; Kilonzo, R.M.; Battur, B.; Umemiya, R.; Liao, M.; Tanaka, T.; Xuan, X.; Fujisaki, K. Identification of two forms of cyclophilin from the hard tick Haemaphysalis longicornis (2008), Process Biochem., 43, 615-625.
[Nuc 2008] Nuc, K.; Lesniewicz, K.; Nuc, P.; S?omski, R. Yellow lupine cyclophilin interacts with nucleic acids (2008), Protein Pept. Lett., 15, 719-723.
[Xia 2009] Xia, H.; Lv, H.; Chen, K.; Yao, Q.; Lv, P.; Li, J.; Chen, H.; Wang, L. Cloning and characterization of peptidylprolyl isomerase B in the silkworm, Bombyx mori (2009), Afr. J. Biotechnol., 8, 7116-7124.
[Kenyon 2010] Kenyon, W.J.; Humphreys, S.; Roberts, M.; Spector, M.P. Periplasmic peptidyl-prolyl isomerases SurA and FkpA play an important role in the starvation-stress response (SSR) of Salmonella enterica serovar Typhimurium (2010), Antonie van Leeuwenhoek, 98, 51-63.
[Fan 2009] Fan, G.; Fan, Y.; Gupta, N.; Matsuura, I.; Liu, F.; Zhou, X.Z.; Lu, K.P.; Gelinas, C. Peptidyl-prolyl isomerase Pin1 markedly enhances the oncogenic activity of the rel proteins in the nuclear factor-kappaB family (2009), Cancer Res., 69, 4589-4597.
[van der Horst 2009] van der Horst, A.; Khanna, K.K. The peptidyl-prolyl isomerase Pin1 regulates cytokinesis through Cep55 (2009), Cancer Res., 69, 6651-6659.
[Rudrabhatla 2010] Rudrabhatla, P.; Pant, H.C. Phosphorylation-specific peptidyl-prolyl isomerization of neuronal cytoskeletal proteins by Pin1: implications for therapeutics in neurodegeneration (2010), J. Alzheimers Dis., 19, 389-403.
[Kuboki 2009] Kuboki, S.; Sakai, N.; Clarke, C.; Schuster, R.; Blanchard, J.; Edwards, M.J.; Lentsch, A.B. The peptidyl-prolyl isomerase, Pin1, facilitates NF-kappaB binding in hepatocytes and protects against hepatic ischemia/reperfusion injury (2009), J. Hepatol., 51, 296-306.
[Peloponese 2009] Peloponese, J.M.; Yasunaga, J.; Kinjo, T.; Watashi, K.; Jeang, K.T. Peptidylproline cis-trans-isomerase Pin1 interacts with human T-cell leukemia virus type 1 tax and modulates its activation of NF-kappaB (2009), J. Virol., 83, 3238-3248.
[Fujiyama-Nakamura 2009] Fujiyama-Nakamura, S.; Yoshikawa, H.; Homma, K.; Hayano, T.; Tsujimura-Takahashi, T.; Izumikawa, K.; Ishikawa, H.; Miyazawa, N.; Yanagida, M.; Miura, Y.; Shinkawa, T.; Yamauchi, Y.; Isobe, T.; Takahashi, N. Parvulin (Par14), a peptidyl-prolyl cis-trans isomerase, is a novel rRNA processing factor that evolved in the metazoan lineage (2009), Mol. Cell. Proteomics, 8, 1552-1565.
[Wang 2010] Wang, Y.; Liu, C.; Yang, D.; Yu, H.; Liou, Y.C. Pin1At encoding a peptidyl-prolyl cis/trans isomerase regulates flowering time in Arabidopsis (2010), Mol. Cell, 37, 112-122.
[Shim 2009] Shim, S.; Yuan, J.P.; Kim, J.Y.; Zeng, W.; Huang, G.; Milshteyn, A.; Kern, D.; Muallem, S.; Ming, G.L.; Worley, P.F. Peptidyl-prolyl isomerase FKBP52 controls chemotropic guidance of neuronal growth cones via regulation of TRPC1 channel opening (2009), Neuron, 64, 471-483.
[Ingelsson 2009] Ingelsson, B.; Shapiguzov, A.; Kieselbach, T.; Vener, A.V. Peptidyl-prolyl isomerase activity in chloroplast thylakoid lumen is a dispensable function of immunophilins in Arabidopsis thaliana (2009), Plant Cell Physiol., 50, 1801-1814.
[Erben 2010] Erben, E.D.; Valguarnera, E.; Nardelli, S.; Chung, J.; Daum, S.; Potenza, M.; Schenkman, S.; Tellez-Inon, M.T. Identification of an atypical peptidyl-prolyl cis/trans isomerase from trypanosomatids (2010), Biochim. Biophys. Acta, 1803, 1028-1037.
[Davis 2010] Davis, T.L.; Walker, J.R.; Campagna-Slater, V.; Finerty, P.J.; Paramanathan, R.; Bernstein, G.; MacKenzie, F.; Tempel, W.; Ouyang, H.; Lee, W.H.; Eisenmesser, E.Z.; Dhe-Paganon, S. Structural and biochemical characterization of the human cyclophilin family of peptidyl-prolyl isomerases (2010), PLoS Biol., 8, e1000439.
[Mercedes-Camacho 2013] Mercedes-Camacho, A.Y.; Mullins, A.B.; Mason, M.D.; Xu, G.G.; Mahoney, B.J.; Wang, X.; Peng, J.W.; Etzkorn, F.A. Kinetic isotope effects support the twisted amide mechanism of Pin1 peptidyl-prolyl isomerase (2013), Biochemistry, 52, 7707-7713.
[Alag 2013] Alag, R.; Balakrishna, A.M.; Rajan, S.; Qureshi, I.A.; Shin, J.; Lescar, J.; Grueber, G.; Yoon, H.S. Structural insights into substrate binding by PvFKBP35, a peptidylprolyl cis-trans isomerase from the human malarial parasite Plasmodium vivax (2013), Eukaryot. Cell, 12, 627-634.
[Iida 2000] Iida, T.; Iwabuchi, T.; Ideno, A.; Suzuki, S.; Maruyama, T. FK506-binding protein-type peptidyl-prolyl cis-trans isomerase from a halophilic archaeum, Halobacterium cutirubrum (2000), Gene, 256, 319-326.
[Reffuveille 2012] Reffuveille, F.; Connil, N.; Sanguinetti, M.; Posteraro, B.; Chevalier, S.; Auffray, Y.; Rince, A. Involvement of peptidylprolyl cis/trans isomerases in Enterococcus faecalis virulence (2012), Infect. Immun., 80, 1728-1735.
[Monneau 2013] Monneau, Y.R.; Soufari, H.; Nelson, C.J.; Mackereth, C.D. Structure and activity of the peptidyl-prolyl isomerase domain from the histone chaperone Fpr4 toward histone H3 proline isomerization (2013), J. Biol. Chem., 288, 25826-25837.
[Bissoli 2012] Bissoli, G.; Ninoles, R.; Fresquet, S.; Palombieri, S.; Bueso, E.; Rubio, L.; Garcia-Sanchez, M.J.; Fernandez, J.A.; Mulet, J.M.; Serrano, R. Peptidyl-prolyl cis-trans isomerase ROF2 modulates intracellular pH homeostasis in Arabidopsis (2012), Plant J., 70, 704-716.
[Wang 2014] Wang, P.; Li, X.Z.; Cui, H.R.; Feng, Y.G.; Wang, X.Y. Identification and functional analysis of a novel parvulin-type peptidyl-prolyl isomerase from Gossypium hirsutum (2014), Plant Physiol. Biochem., 76, 58-66.
[Boudko 2014] Boudko, S.P.; Ishikawa, Y.; Nix, J.; Chapman, M.S.; Baechinger, H.P. Structure of human peptidyl-prolyl cis-trans isomerase FKBP22 containing two EF-hand motifs (2014), Protein Sci., 23, 67-75.
[Chen 2017] Chen, Y.; Terajima, M.; Banerjee, P.; Guo, H.; Liu, X.; Yu, J.; Yamauchi, M.; Kurie, J.M. FKBP65-dependent peptidyl-prolyl isomerase activity potentiates the lysyl hydroxylase 2-driven collagen cross-link switch (2017), Sci. Rep., 7, 46021 .
[Ulrich 2014] Ulrich, A.; Wahl, M.C. Structure and evolution of the spliceosomal peptidyl-prolyl cis-trans isomerase Cwc27 (2014), Acta Crystallogr. Sect. D, 70, 3110-3123 .
[Kallscheuer 2015] Kallscheuer, N.; Bott, M.; van Ooyen, J.; Polen, T. Single-domain peptidyl-prolyl cis/trans psomerase FkpA from Corynebacterium glutamicum improves the biomass yield at increased growth temperatures (2015), Appl. Environ. Microbiol., 81, 7839-7850 .
[Kang 2015] Kang, S.W.; Lee, E.; Cho, E.; Seo, J.H.; Ko, H.W.; Kim, E.Y. Drosophila peptidyl-prolyl isomerase Pin1 modulates circadian rhythms via regulating levels of PERIOD (2015), Biochem. Biophys. Res. Commun., 463, 235-240 .
[Shimizu 2016] Shimizu, T.; Bamba, Y.; Kawabe, Y.; Fukuda, T.; Fujimori, F.; Takahashi, K.; Uchida, C.; Uchida, T. Prolyl isomerase Pin1 regulates doxorubicin-inducible P-glycoprotein level by reducing Foxo3 stability (2016), Biochem. Biophys. Res. Commun., 471, 328-333 .
[Haokip 2017] Haokip, N.; Naorem, A. Functional characterisation of parvulin-type peptidyl prolyl cis-trans isomerase, PinA in Dictyostelium discoideum (2017), Biochem. Biophys. Res. Commun., 482, 208-214 .
[Shimizu 2017] Shimizu, T.; Uchida, C.; Shimizu, R.; Motohashi, H.; Uchida, T. Prolyl isomerase Pin1 promotes proplatelet formation of megakaryocytes via tau (2017), Biochem. Biophys. Res. Commun., 493, 946-951 .
[Hidaka 2018] Hidaka, M.; Kosaka, K.; Tsushima, S.; Uchida, C.; Takahashi, K.; Takahashi, N.; Tsubuki, M.; Hara, Y.; Uchida, T. Food polyphenols targeting peptidyl prolyl cis/trans isomerase Pin1 (2018), Biochem. Biophys. Res. Commun., 499, 681-687 .
[Ettelaie 2018] Ettelaie, C.; Collier, M.E.W.; Featherby, S.; Greenman, J.; Maraveyas, A. Peptidyl-prolyl isomerase 1 (Pin1) preserves the phosphorylation state of tissue factor and prolongs its release within microvesicles (2018), Biochim. Biophys. Acta, 1865, 12-24 .
[Polley 2015] Polley, S.; Chakravarty, D.; Chakrabarti, G.; Chattopadhyaya, R.; Sau, S. Proline substitutions in a Mip-like peptidyl-prolyl cis-trans isomerase severely affect its structure, stability, shape and activity (2015), Biochim. Open, 1, 28-39 .
[Kaur 2016] Kaur, G.; Singh, S.; Dutta, T.; Kaur, H.; Singh, B.; Pareek, A.; Singh, P. The peptidyl-prolyl cis-trans isomerase activity of the wheat cyclophilin, TaCypA-1, is essential for inducing thermotolerance in Escherichia coli (2016), Biochim. Open, 2, 9-15 .
[Quistgaard 2016] Quistgaard, E.; Weininger, U.; Ural-Blimke, Y.; Modig, K.; Nordlund, P.; Akke, M.; Loew, C. Molecular insights into substrate recognition and catalytic mechanism of the chaperone and FKBP peptidyl-prolyl isomerase SlyD (2016), BMC Biol., 14, 82 .
[Jalouli 2014] Jalouli, M.; Dery, M.A.; Lafleur, V.N.; Lamalice, L.; Zhou, X.Z.; Lu, K.P.; Richard, D.E. The prolyl isomerase Pin1 regulates hypoxia-inducible transcription factor (HIF) activity (2014), Cell. Signal., 26, 1649-1656 .
[Jiang 2018] Jiang, Q.; Li, X.R.; Wang, C.K.; Cheng, J.; Tan, C.; Cui, T.T.; Lu, N.N.; James, T.D.; Han, F.; Li, X. A fluorescent peptidyl substrate for visualizing peptidyl-prolyl cis/trans isomerase activity in live cells (2018), Chem. Commun. (Camb.), 54, 1857-1860 .
[Polley 2016] Polley, S.; Chakravarty, D.; Chakrabarti, G.; Sau, S. Determining the roles of a conserved tyrosine residue in a Mip-like peptidyl-prolyl cis-trans isomerase (2016), Int. J. Biol. Macromol., 87, 273-280 .
[Wiemels 2017] Wiemels, R.; Cech, S.; Meyer, N.; Burke, C.; Weiss, A.; Parks, A.; Shaw, L.; Carroll, R. An intracellular peptidyl-prolyl cis/ trans isomerase is required for folding and activity of the Staphylococcus aureus secreted virulence factor nuclease (2017), J. Bacteriol., 199, e00453 .
[Kaur 2015] Kaur, G.; Singh, S.; Singh, H.; Chawla, M.; Dutta, T.; Kaur, H.; Bender, K.; Snedden, W.A.; Kapoor, S.; Pareek, A.; Singh, P. Characterization of peptidyl-prolyl cis-trans isomerase- and calmodulin-binding activity of a cytosolic Arabidopsis thaliana cyclophilin AtCyp19-3 (2015), PLoS ONE, 10, e0136692 .
[Han 2016] Han, H.J.; Kwon, N.; Choi, M.A.; Jung, K.O.; Piao, J.Y.; Ngo, H.K.; Kim, S.J.; Kim, D.H.; Chung, J.K.; Cha, Y.N.; Youn, H.; Choi, B.Y.; Min, S.H.; Surh, Y.J. Peptidyl prolyl isomerase PIN1 directly binds to and stabilizes hypoxia-inducible factor-1alpha (2016), PLoS ONE, 11, e0147038 .